Ferrosoferric Oxide
Mus musculus, Comparative Toxicogenomics Database, MeSH D052203

Effects on cell and tissue processes:
- [Ferrosoferric Oxide binds to polylactide-polyethylene glycol-polylactide] which results in increased response to antineoplastic agent, in Cell Line, Tumor (PMID 24935781)
